Curated chemical-gene interactions, Comparative Toxicogenomics Database
Organism: Danio rerio

Interactions in context:
- the compound inhibits the reaction [Trinitrobenzenesulfonic Acid results in decreased expression of TJP1 protein] (PMID 36716863)

Effects on cell and tissue processes:
- the compound results in decreased bone development, in Spine (PMID 35780740)
- the compound inhibits the reaction [Trinitrobenzenesulfonic Acid results in decreased endocytosis], in Embryo, Nonmammalian, Intestines (PMID 36716863)
- the compound inhibits the reaction [Trinitrobenzenesulfonic Acid results in increased hydrogen peroxide biosynthetic process], in Embryo, Nonmammalian (PMID 36716863)
- the compound inhibits the reaction [Trinitrobenzenesulfonic Acid results in decreased locomotory behavior], in Embryo, Nonmammalian (PMID 36716863)
- the compound results in decreased pronephric glomerulus morphogenesis, in Embryo, Nonmammalian, Kidney Glomerulus (PMID 38964340)
- the compound results in decreased pronephros development, in Embryo, Nonmammalian, Pronephros (PMID 38964340)

Compound: Prednisolone (MeSH D011239)
